MNXR134637: (-)-menthone:NADP+ oxidoreductase

Reaction: (1R,4S)-menthone = (R)-pulegone
Not balanced or not checked.
Compounds:
- (1R,4S)-menthone (MNXM1107651; chebi:15410), C10H18O, charge 0, SMILES CC(C)[C@@H]1CC[C@@H](C)CC1=O
- (R)-pulegone (MNXM727904; chebi:35596), C10H16O, charge 0, SMILES CC(C)=C1CC[C@@H](C)CC1=O
EC numbers: 1.3.1.81 ((+)-pulegone reductase)

The same reaction in each source database:
- ModelSEED rxn04281 ((-)-menthone:NADP+ oxidoreductase; (+)-pulegone reductase; R06419): 2 H+ + Pulegone = l-Menthone
